Cholesterol, HDL
Cyprinus carpio, Comparative Toxicogenomics Database, MeSH D008076

Effects on cell and tissue processes:
- [bisphenol A affects cholesterol metabolic process] which results in increased abundance of Cholesterol, HDL, in Serum (PMID 33493725)
